PSAT1P1 (Homo sapiens): relations recorded in Comparative Toxicogenomics Database

PSAT1P1 is affected by S-(1,2-dichlorovinyl)-L-cysteine [PMID 35811015]; cyclosporin A [PMID 22147139]; lipopolysaccharide [PMID 35811015].